microRNA: mmu-miR-700-3p
Species: Mus musculus
Database: miRTarBase
Content: experimentally tested microRNA to target interactions; genes are those of the organism named

Weak evidence from HITS-CLIP, PMID 19536157 (1):
Nrp2
